UCF76-A
Homo sapiens, Comparative Toxicogenomics Database, MeSH C424927

UCF76-A results in decreased phosphorylation of protein:
- EIF4EBP1, RPS6KB1 (PMID 30661989)

Effects on cell and tissue processes:
- UCF76-A results in increased negative regulation of cap-dependent translational initiation, in HCT116 Cells (PMID 30661989)
- UCF76-A results in increased positive regulation of cell death, in A549 Cells (PMID 23944931)
